ALDH18A1 (Homo sapiens): relations recorded in Recon X
The pairs below are inferred automatically from reactions and complexes. Any citations are for those, not for the pair itself.

ALDH18A1 catalyses a step that follows the step catalysed by ABAT [PMID 7721088, 7851425, 10037775, 10407778, 15304357]; ACO1 [PMID 8087205, 10037775]; ACO2 [PMID 8087205, 10037775]; ACSS1 [PMID 1286669, 2211729, 10037775]; ACSS2 [PMID 1286669, 2211729, 10037775]; ALDH4A1 [PMID 454616, 2088925, 8621661, 9700195, 10037775, 15663181]; BCAT2 [PMID 6933702, 9165094, 10037775, 11264579, 12269802]; GLUD2 [PMID 429360, 3368458, 8207021, 10037775, 11092761, 11903050 and 2 more]; GOT2 [PMID 754189, 1973834, 3346220, 6930651, 7460273, 9537447 and 6 more]; OAT [PMID 9514741, 10037775]; SLC25A12 [PMID 10037775, 10369257, 10642534, 11566871, 12602510, 14598172 and 4 more]; SLC25A13 [PMID 10037775, 10369257, 10642534, 11566871, 12602510, 14598172 and 4 more]; SLC25A18 [PMID 10037775, 11897791, 14598172, 15592994, 34679360]; SLC25A22 [PMID 10037775, 11897791, 14598172, 15592994, 34679360]; TAT [PMID 1973834, 10037775].
ALDH18A1 catalyses a step that precedes the step catalysed by ACSS1 [PMID 1286669, 2211729, 10037775]; ACSS2 [PMID 1286669, 2211729, 10037775]; LDHA [PMID 2296157, 6487654, 9927705, 15987839]; OAT [PMID 1737786, 6819292, 9514741, 10037775].
ALDH18A1 controls consumption of (R)-lactaldehyde [PMID 2296157, 6487654, 15987839]; (S)-lactaldehyde [PMID 2296157, 6487654, 15987839]; L-gamma-glutamyl phosphate(2-) [PMID 10037775, 11092761]; L-glutamate(1-) [PMID 10037775, 11092761]; N-acetyl-L-gamma-glutamyl phosphate(3-); glycolaldehyde [PMID 9038835, 11434452].
ALDH18A1 controls production of (R)-lactate [PMID 2296157, 6487654, 15987839]; (S)-lactate [PMID 2296157, 6487654, 15987839]; 2-acetamido-5-oxopentanoate; L-gamma-glutamyl phosphate(2-) [PMID 10037775, 11092761]; L-glutamic 5-semialdehyde [PMID 10037775]; glycolate [PMID 9038835, 11434452].